MSL3 (male-specific lethal 3 homolog (Drosophila))
Signalling relations curated in SPIKE. Organism: Homo sapiens.

- Upstream: MYC inhibits (-) MSL3 by transcription regulation. MYC putative target genes [Zeller 2006, PMID 17093053]